Organism: Yersinia pestis bv. Antiqua (strain Nepal516)

Sub-pathway: phosphatidylethanolamine from CDP-diacylglycerol
Step 2 of 2: Phosphatidylserine decarboxylase proenzyme, gene psd (YPN_3307), UniProt Q1CEE6, EC 4.1.1.65
  a 1,2-diacyl-sn-glycero-3-phospho-L-serine + H(+) = a 1,2-diacyl-sn-glycero-3-phosphoethanolamine + CO2 [RHEA:20828]
  Cofactors: pyruvate
  Location: Cell membrane; Peripheral membrane protein
  Function: Catalyzes the formation of phosphatidylethanolamine (PtdEtn) from phosphatidylserine (PtdSer).
  Evidence for the pathway: by sequence model

Pathway: phosphatidylethanolamine biosynthesis (phospholipid metabolism) in Yersinia pestis bv. Antiqua (strain Nepal516).
